Protoporphyrin-IX biosynthesis in Acinetobacter baumannii (strain AB0057)

Class: Porphyrin-containing compound metabolism

Sub-pathway: 5-aminolevulinate from L-glutamyl-tRNA(Glu)
Step 1 of 2: Glutamyl-tRNA reductase, gene hemA (AB57_0887), UniProt B7I7P6, EC 1.2.1.70
  (S)-4-amino-5-oxopentanoate + tRNA(Glu) + NADP(+) = L-glutamyl-tRNA(Glu) + NADPH + H(+) [RHEA:12344]
  Function: Catalyzes the NADPH-dependent reduction of glutamyl-tRNA(Glu) to glutamate 1-semialdehyde (GSA).
  Evidence for the pathway: by sequence model
Step 2 of 2: Glutamate-1-semialdehyde 2,1-aminomutase, gene hemL (AB57_2895), UniProt B7I4N4, EC 5.4.3.8
  (S)-4-amino-5-oxopentanoate = 5-aminolevulinate [RHEA:14265]
  Cofactors: pyridoxal 5'-phosphate
  Location: Cytoplasm
  Evidence for the pathway: by sequence model

Sub-pathway: coproporphyrinogen-III from 5-aminolevulinate
Step 4 of 4: Uroporphyrinogen decarboxylase, gene hemE (AB57_2800), UniProt B7I451, EC 4.1.1.37
  uroporphyrinogen III + 4 H(+) = coproporphyrinogen III + 4 CO2 [RHEA:19865]
  Location: Cytoplasm
  Evidence for the pathway: by sequence model
